Dhurrin
KEGG compound C05143
Also called: (S)-4-Hydroxymandelonitrile beta-D-glucoside

[Properties]
  Formula: C14H17NO7
  Exact mass: 311.1005
  Mol weight: 311.29

[Reactions]
  UDP-glucose + (S)-4-Hydroxymandelonitrile <=> UDP + Dhurrin (R04296, EC 2.4.1.85)
  Dhurrin + H2O <=> (S)-4-Hydroxymandelonitrile + beta-D-Glucose (R10035, EC 3.2.1.21)

[Pathways]
  Cyanoamino acid metabolism (map00460)
  Metabolic pathways (map01100)
  Biosynthesis of secondary metabolites (map01110)

[Modules]
  Cyanogenic glycoside biosynthesis, tyrosine => dhurrin (M00369)

[Classification]
  Phytochemical compounds > Amino acid related compounds > Cyanogenic glucosides > Cyanogenic glucosides derived from thyrosine
  Glycosides > O-glycosides > Cyanogenic glycosides

[Cross-references]
  CAS: 499-20-7
  PubChem: 7561
  ChEBI: 27826
  KNApSAcK: C00001442
  J-GLOBAL: J10.589I
